MIR3142 (Homo sapiens): relations recorded in Comparative Toxicogenomics Database

MIR3142 is affected by chromium(6+) [PMID 35101437]; decabromodiphenyl ether [PMID 34166751]; paraquat [PMID 25314302]; sodium arsenite [PMID 28972549].